Causal activity model. Organism: Schizosaccharomyces pombe, Schizosaccharomyces pombe 972h-.

1. ATP:3'-cytidine-cytidine-tRNA adenylyltransferase activity, enabled by cca2 [GO_REF:0000033, PMID 30528393]
   occurs in: mitochondrial matrix [GO_REF:0000111]
   part of: mitochondrial tRNA 3'-end processing [GO_REF:0000033, PMID 30528393]
   provides input for step 2 (slm5 asparagine-tRNA ligase activity) [GO_REF:0000033, PMID 30528393]

2. asparagine-tRNA ligase activity, enabled by slm5 [GO_REF:0000024, GO_REF:0000033]
   input: L-asparagine zwitterion (located in mitochondrial matrix); SPMITTRNAASN.01
   occurs in: mitochondrial matrix [GO_REF:0000111]
   part of: tRNA aminoacylation for protein translation [GO_REF:0000033]
   provides input for step 3 (tuf1 protein-macromolecule adaptor activity) [GO_REF:0000024, GO_REF:0000033]

3. protein-macromolecule adaptor activity, enabled by tuf1 [PMID 28132884]
   input: alpha-aminoacyl-tRNA; mitochondrial small ribosomal subunit
   occurs in: mitochondrial matrix [GO_REF:0000024]
   part of: mitochondrial translational elongation [GO_REF:0000033, PMID 15695360]

Gene products: SPMITTRNAASN.01, cca2, slm5, tuf1

Model: mitochondrial tRNA modification (GO:0070900 ) asparagine